Candidate Homo sapiens genes, from OCR of the figure and alias matching: FOXO1, FASN, DGAT2

Caption: Hepatoprotective effects of esculetin: Esculetin downregulates the expression of SREBP1c, fatty acid synthetase, and TGF-β-mediated hepatic fibrosis. Esculetin also activates AMPK signaling pathway and inhibits the action of PPARγ, Fasn, Pap, and Dgat2, thus inhibiting the pathogenesis of the fatty liver disease. ↑: Overexpression; ⊣: inhibition.
Paper: Pharmacological and Therapeutic Applications of Esculetin. Sourbh Suren Garg, et al. Int J Mol Sci. 2022 Oct;23(20):12643. PMC9604018, F7
Pathway figure: Pharmacological and Therapeutic Applications of Esculetin
